Reaction: a complement component C3b + H2O = complement component protein C3c + complement component protein C3d
Not balanced or not checked.
Compounds:
- a complement component C3b (MNXM16448; metacycM:C3b-Proteins)
- H2O (WATER; mnx:WATER), H2O, charge 0, SMILES [H]O[H]
- complement component protein C3c (MNXM16449; metacycM:C3c-Proteins)
- complement component protein C3d (MNXM16450; metacycM:C3d-Proteins)

The same reaction in each source database:
- MetaCyc: a complement component C3b + H2O => complement component protein C3c + complement component protein C3d
- ModelSEED: H2O + C3b-Proteins = C3c-Proteins + C3d-Proteins

Names: complement C4b inactivator; C3b inactivator; C3b/C4b inactivator; C3bINA; RXN-12909.c; complement C3b inactivator; complement C3b/C4b inactivator; complement C4bi; complement component C3b inactivator; complement factor I; conglutinogen-activating factor C; factor I
EC numbers: 3.4.21.45 (complement factor I)
Source identifiers: MetaCyc RXN-12909, ModelSEED rxn23240
MetaNetX MNXR117799
